Candidate Caenorhabditis elegans genes, from OCR of the figure and alias matching: xol-1, sdc-1, sdc-3, sdc-2, her-1, tra-2, fem-2, fem-1, fem-3, tra-1, egl-1, ced-9, ced-3
Candidate Homo sapiens genes, from OCR of the figure and alias matching: SDC1, SDC3, SDC2, BCL2

Caption: A. Germline sex determination pathway in C. elegans, modified from [88]; mutation of tra-2 leads to XX males. B. Stacked bar graph showing percent nuclei with indicated numbers of GFP::COSA-1 foci. A minimum of 4 germ lines were examined; number of nuclei scored: GFP::cosa-1 male = 267; tra-2(e1095); GFP::cosa-1 male = 254; GFP::cosa-1 hermaphrodite = 256. C. C. elegans cell death pathway modified from [21]; mutation of ced-3(n717) blocks apoptosis [38]. D. Stacked bar graph showing percent nuclei with indicated numbers of GFP::COSA-1 foci in WT and ced-3 hermaphrodites. A minimum of 5 germ lines were examined; number of nuclei scored: GFP::cosa-1 = 232, GFP::cosa-1(xoe44); ced-3(n717) = 321. Green = 4; cyan = 5; rose = 6; gold = 7
Paper: Loss of Meiotic Double Strand Breaks Triggers Recruitment of Recombination-independent Pro-crossover Factors in C. elegans Spermatogenesis. JoAnne Engebrecht, et al. bioRxiv. 2025 Jun 13;21(10). PMC12259080, F2
Pathway figure: Neither the single X chromosome of males nor the presence of germline apoptosis in hermaphrodites influences CO numbers
